Possible Homo sapiens genes, matched automatically to the figure's text: TH, GPI, CP, PC, HADH, ECH1

Caption: Regulatory network of let-7 is associated with the metabolism of glucose, fatty acids and amino acids in the silk gland. (A) Trehalose enters the silk gland cells and is converted into glucose. (B) let-7 knockout led to enhanced pentose phosphate pathway. (C) Knockout of let-7 promoted Embden-meyerhof pathway. (D) 3-phosphoglyceric acid was partly converted into amino acids as raw material for protein synthesis. (E) TCA cycle was promoted. (F) Gluconeogenesis pathway was weakened. (G) OAA and acetyl-CoA were replenished by CP cycle. (H) Synthesis metabolism of fatty acids was enhanced. (I) Fatty acid beta oxidation was enhanced. The red arrow shows the up-regulated gene and the blue arrow means the down-regulated gene. The abbreviations of Fig.7 are detailed in Table S3.
Paper: Let-7 microRNA is a critical regulator in controlling the growth and function of silk gland in the silkworm. Wei Wang, et al. RNA Biol. 2020;17(5):703-717. PMC7237193, F7
Pathway figure: Regulatory network of let-7 is associated with the metabolism of glucose, fatty acids and amino acids in the silk gland
